oxygen insensitive NAD(P)H nitroreductase (EC 1.7.1.16): catalytic mechanism

Nitroreductase (NTR) isolated from Escherichia coli catalyses the reduction of nitroaromatics, such as nitrofurazone and nitrofurantoin, to hydroxylamines and quinones, such as menadione, to quinols and has potential uses in chemotherapy and bioremediation. Unusually, it can use either NADPH or NADH as the reducing agent. The enzyme is oxygen-insensitive in that it does not transfers electrons to oxygen to produce superoxide. NTR is part of a family of FMN-containing oxidoreductases that have broadly similar substrate specificities. These enzymes are dimeric and contain two active sites, catalysing nitroaromatic reduction via a ping-pong bi bi mechanism. The substrate binds over the pyrimidine and central rings of the flavin. A portion of helix H6 can flex to accommodate the differently sized inhibitors suggesting a mechanism for accommodating varied substrates. This enzyme was first isolated from bacteria growing in a weapons storage dump, and can reduce trinitrotoluene. Some nitro containing antibiotics depend on activation by bacterial NTR. The native enzyme shows that the principal structural changes occur in the FMN cofactor and indicate that the enzyme itself is a relatively rigid structure that primarily provides a rigid structural framework on which hydride transfer occurs. NTR is of interest in suicide gene therapy, where NTR is used as an activating enzyme for nitroaromatic prodrugs. The hydroxylamines produced can target proteins and DNA, causing strand cleavage in the latter. They can also be further activated to produce DNA cross-linking.
Reference protein: NAD(P)H-dependent nitroreductase NfsB, nfsB (P38489) of Escherichia coli (strain K12)
Reaction: 2 NADH(2-) (CHEBI:57945) + 2-nitrobenzoate (CHEBI:25619) + 2 hydron (CHEBI:15378) => water (CHEBI:15377) + 2 NAD(1-) (CHEBI:57540) + 2-hydroxylaminobenzoic acid (CHEBI:25618)

Catalytic residues:
- Lys14 (Lys14 in PDB 1idt chain A, CATH 3.40.109.10): electrostatic stabiliser, hydrogen bond donor
- Lys74 (Lys74 in PDB 1idt chain A, CATH 3.40.109.10): electrostatic stabiliser, hydrogen bond donor
- Glu165 (Glu165 in PDB 1idt chain A, CATH 3.40.109.10), main-N: electrostatic stabiliser, hydrogen bond donor

Mechanism proposal 1 (rating 3 of 3): This enzyme derives reducing equivalents from NADH, NADPH, or other nicotinamides by means of a flavin mononucleotide cofactor (FMN). The reaction proceeds by reduction of the nitro group of the prodrug substrate, forming a hydroxylamine product in a ping-pong Bi-Bi reaction pathway. Prior to the substrate binding, FMN accepts a hydride from NAD(P)H onto N1 or N5. NAD(P)H then leaves as NAD(P)+. The resultant negative charge is transferred through the delocalised system onto O3 where electrostatic interactions with K14 and K74 stabilise it. The nitro group to be attacked stacks above FMN which then transfers the hydride. At the same time the nitro group accepts a proton from water . The resultant -N(OH)2 group spontaneously eliminates water. A second hydride is passed to FMN by NAD(P)H, the charge again moves to O3 where it is best stabilised followed by transfer of the hydride to the nitroso group which simultaneously accepts a proton from water onto the oxygen, leading to the hydroxylamine product.
Step 1. NAD initiates an elimination of a hydride ion, which attacks the FMN in a nucleophilic addition.
Step 2. FMN eliminates the hydride, which attacks the nitro group of the substrate in a nucleophilic addition. The intermediate then deprotonates a water molecule.
Step 3. The intermediate eliminates water from itself, forming a nitroso intermediate.
Step 4. NAD initiates an elimination of a hydride ion, which attacks the FMN in a nucleophilic addition.
Step 5. FMN eliminates the hydride, which attacks the nitroso group of the intermediate in a nucleophilic addition. The intermediate then deprotonates a water molecule to produce the product.
Chemical components: bimolecular nucleophilic addition, native state of cofactor regenerated, native state of enzyme regenerated, hydride transfer, aromatic bimolecular nucleophilic addition, dehydration, intermediate formation, cofactor used, overall reactant used, aromatic unimolecular elimination by the conjugate base, proton transfer, intramolecular elimination
References: The structure of Escherichia coli nitroreductase complexed with nicotinic acid: three crystal forms at 1.7 Å, 1.8 Å and 2.4 Å resolution (PMID:11491290); Studies on the Nitroreductase Prodrug-Activating System. Crystal Structures of Complexes with the Inhibitor Dicoumarol and Dinitrobenzamide Prodrugs and of the Enzyme Active Form (PMID:12954054); Structural and Mechanistic Studies of Escherichia coli Nitroreductase with the Antibiotic Nitrofurazone: REVERSED BINDING ORIENTATIONS IN DIFFERENT REDOX STATES OF THE ENZYME (PMID:15684426); Crystal Structure of FMN-Dependent Nitroreductase fromEscherichiacoliB: A Prodrug-Activating Enzyme†,‡ (PMID:11020276); Structures of Nitroreductase in Three States: EFFECTS OF INHIBITOR BINDING AND REDUCTION (PMID:11805110); Altering the Regioselectivity of a Nitroreductase in the Synthesis of Arylhydroxylamines by Structure-Based Engineering (PMID:25917861)
